Pathway figure: CYP1B1 as a therapeutic target in cardio-oncology
Paper: CYP1B1 as a therapeutic target in cardio-oncology. Alexa N. Carrera, et al. Clin Sci (Lond). 2020 Nov;134(21):2897-2927. PMC7672255, F2
Text mining of the figure suggests these Homo sapiens genes: CYP1B1, AHR, ARNT
Text mining of the figure suggests these Mus musculus genes: Cyp1b1, Ahr, Arnt

Caption: DOX may induce CYP1B1 via different mechanisms. First, DOX may directly or indirectly activate the AhR. Upon its nuclear translocation and binding to the AhR Nuclear Translocator (ARNT), the AhR–ARNT heterodimer activates the XRE to induce CYP1B1 gene transcription. DOX may also induce CYP1B1 by generating ROS and eliciting an inflammatory response via IL-6 and TNF-α. Estrogen can also induce CYP1B1 gene expression via ERα; however, the role of DOX in this pathway is not known. Induction of CYP1B1 leads to both cardiovascular toxicity and increased chemoresistance.
